Dolichyl pyrophosphate Glc1Man9GlcNAc2 alpha-1,3-glucosyltransferase (ALG8, YOR067C, UniProt P40351); also called Asparagine-linked glycosylation protein 8, Dolichyl-P-Glc:Glc1Man9GlcNAc2-PP-dolichyl alpha-1,3-glucosyltransferase, Dolichyl-P-Glc:Glc1Man9GlcNAc2-PP-dolichyl glucosyltransferase

Organism: Saccharomyces cerevisiae S288C
EC: 2.4.1.265
General function: protein N-linked glycosylation
Specific function: Adds the second glucose residue to the lipid-linked oligosaccharide precursor for N-linked glycosylation. Transfers glucose from dolichyl phosphate glucose (Dol-P-Glc) onto the lipid-linked oligosaccharide Glc(1)Man(9)GlcNAc(2)-PP-Dol.

Reactions:
Glucosyl-(mannosyl)9-(N-acetylglucosaminyl)2-diphosphodolichol + Dolichyl b-D-glucosyl phosphate => (Glucosyl)2(mannosyl)9-(N-acetylglucosaminyl)2-diphosphodolichol + Dolichol phosphate + hydron

Pathways:
N-Glycan biosynthesis (PW002501); N-Glycan biosynthesis (ec00510)

Metabolites:
Dolichyl b-D-glucosyl phosphate; hydron; Dolichol phosphate; (Glucosyl)2(mannosyl)9-(N-acetylglucosaminyl)2-diphosphodolichol; Glucosyl-(mannosyl)9-(N-acetylglucosaminyl)2-diphosphodolichol

Gene Ontology:
Function: dolichyl pyrophosphate Glc1Man9GlcNAc2 alpha-1,3-glucosyltransferase activity; dolichyl pyrophosphate Man9GlcNAc2 alpha-1,3-glucosyltransferase activity; oligosaccharide-lipid intermediate biosynthetic process; protein N-linked glycosylation; integral component of membrane; endoplasmic reticulum membrane